superpathway of pyridoxal 5'-phosphate biosynthesis and salvage

Organisms with evidence: Escherichia coli str. K-12 substr. MG1655, Homo sapiens, Croton stellatopilosus, Bacillus subtilis subsp. subtilis str. 168, Arabidopsis thaliana, Saccharomyces cerevisiae, Triticum aestivum
Source: MetaCyc
The source copy stores no step order; order and directions below are inferred from shared metabolites.

Identifier: PWY0-845
Synonyms: vitamin B6 biosynthesis and salvage
Pathway class: Vitamin B6 Biosynthesis
Sub-pathways: pyridoxal 5'-phosphate biosynthesis I; pyridoxal 5'-phosphate salvage I
Expected taxonomic range: Bacteria

Reactions in order:
1. D-erythrose 4-phosphate + NAD+ + H2O => 4-phospho-D-erythronate + NADH + 2 H+ (EC 1.2.1.72; ERYTH4PDEHYDROG-RXN)
   enzyme: D-erythrose-4-phosphate dehydrogenase [Escherichia coli], encoded by epd (b2927); inhibited by pyridoxal 5'-phosphate; located in cytosol
2. 4-phospho-D-erythronate + NAD+ => H+ + (3R)-3-hydroxy-2-oxo-4 phosphooxybutanoate + NADH (EC 1.1.1.290; ERYTHRON4PDEHYDROG-RXN)
   enzyme: erythronate-4-phosphate dehydrogenase [Escherichia coli], encoded by pdxB (b2320); cofactors: NAD+; located in cytosol
3. (3R)-3-hydroxy-2-oxo-4 phosphooxybutanoate + L-glutamate <=> 4-phosphooxy-L-threonine + 2-oxoglutarate (EC 2.6.1.52; PSERTRANSAMPYR-RXN)
   enzyme: phosphoserine aminotransferase [Homo sapiens], encoded by PSAT1 (Q9Y617)
   enzyme: phosphohydroxythreonine aminotransferase [Escherichia coli], encoded by serC (b0907); cofactors: pyridoxal 5'-phosphate; located in cytosol
4. 4-phosphooxy-L-threonine + NAD+ => 3-amino-1-hydroxyacetone 1-phosphate + CO2 + NADH (EC 1.1.1.262; RXN-13179)
   enzyme: 4-hydroxythreonine-4-phosphate dehydrogenase [Escherichia coli], encoded by pdxA (b0052); cofactors: Zn2+; located in cytosol
5. H+ + pyruvate + D-glyceraldehyde 3-phosphate => 1-deoxy-D-xylulose 5-phosphate + CO2 (EC 2.2.1.7; DXS-RXN)
   enzyme: 1-deoxy-D-xylulose-5-phosphate synthase [Croton stellatopilosus], encoded by dxs (A7BKB8)
   enzyme: 1-deoxyxylulose-5-phosphate synthase [Bacillus subtilis], encoded by dxs (BSU24270)
   enzyme: 1-deoxy-D-xylulose-5-phosphate synthase [Escherichia coli], encoded by dxs (b0420); cofactors: thiamine diphosphate; inhibited by fluoropyruvate (competitive), methyl-acetylphosphonate (competitive); located in cytosol
   enzyme: 1-deoxy-D-xylulose 5-phosphate synthase [Arabidopsis thaliana], encoded by CLA1 (At4g15560)
6. 1-deoxy-D-xylulose 5-phosphate + 3-amino-1-hydroxyacetone 1-phosphate => H+ + pyridoxine 5'-phosphate + phosphate + 2 H2O (EC 2.6.99.2; PDXJ-RXN)
   enzyme: pyridoxine 5'-phosphate synthase [Escherichia coli], encoded by pdxJ (b2564); located in cytosol
   follows step 4
7. ATP + pyridoxine => H+ + ADP + pyridoxine 5'-phosphate (EC 2.7.1.35; PNKIN-RXN)
   enzyme: pyridoxal kinase [Escherichia coli], encoded by pdxK (b2418); cofactors: Mg2+, K+; inhibited by pyridoxal 5'-phosphate, AMP (competitive), pyridoxal, 5-deoxypyridoxal (competitive); located in cytosol
   enzyme: pyridoxal kinase [Homo sapiens], encoded by PDXK (PRED79)
   enzyme: pyridoxine kinase [Escherichia coli], encoded by pdxK (b2418); cofactors: Mg2+; located in cytosol
   enzyme: pyridoxine kinase [Saccharomyces cerevisiae], encoded by BUD16 (YEL029C)
8. oxygen + pyridoxine 5'-phosphate => hydrogen peroxide + pyridoxal 5'-phosphate (EC 1.4.3.5; PNPOXI-RXN)
   enzyme: pyridoxine 5'-phosphate oxidase [Saccharomyces cerevisiae], encoded by PDX3 (YBR035C); cofactors: FMN
   enzyme: pyridoxine 5'-phosphate oxidase [Escherichia coli], encoded by pdxH (b1638); cofactors: FMN; inhibited by pyridoxal 5'-phosphate (mixed), 4-deoxypyridoxine 5'-phosphate (competitive); located in cytosol
   enzyme: pyridoxine 5'-phosphate oxidase [Arabidopsis thaliana], encoded by PPOX3 (At5g49970)
   enzyme: pyridoxine 5'-phosphate oxidase II, gene not recorded (protein pyridoxine/pyridoxamine 5'-phosphate oxidase); inhibited by Zn2+, Hg2+, Cd2+
   enzyme: pyridoxine-5'-phosphate oxidase [Homo sapiens], encoded by PNPO (Q9NVS9)
   enzyme: pyridoxine 5'-phosphate oxidase I, gene not recorded
   follows step 6
9. ATP + pyridoxamine => H+ + ADP + pyridoxamine 5'-phosphate (EC 2.7.1.35; PYRAMKIN-RXN)
   enzyme: pyridoxal kinase [Homo sapiens], encoded by PDXK (PRED79)
   enzyme: pyridoxamine kinase [Escherichia coli], encoded by pdxK (b2418); located in cytosol
   enzyme: pyridoxamine kinase [Saccharomyces cerevisiae], encoded by BUD16 (YEL029C)
10. oxygen + H2O + pyridoxamine 5'-phosphate => ammonium + hydrogen peroxide + pyridoxal 5'-phosphate (EC 1.4.3.5; PMPOXI-RXN)
   enzyme: pyridoxamine 5'-phosphate oxidase [Escherichia coli], encoded by pdxH (b1638); cofactors: FMN; inhibited by pyridoxal 5'-phosphate (mixed), 4-deoxypyridoxine 5'-phosphate (competitive); located in cytosol
   enzyme: pyridoxamine 5'-phosphate oxidase, gene not recorded (protein pyridoxine/pyridoxamine 5'-phosphate oxidase); inhibited by Hg2+, Zn2+, Cd2+
   enzyme: pyridoxiamine 5'- phosphate oxidase [Saccharomyces cerevisiae], encoded by PDX3 (YBR035C)
   enzyme: pyridoxamine 5'-phosphate oxidase [Arabidopsis thaliana], encoded by PPOX3 (At5g49970)
   enzyme: pyridoxine-5'-phosphate oxidase [Homo sapiens], encoded by PNPO (Q9NVS9)
11. NADP+ + pyridoxine <=> H+ + NADPH + pyridoxal (EC 1.1.1.65; PYRIDOXINE-4-DEHYDROGENASE-RXN)
   enzyme: pyridoxine 4-dehydrogenase/pyridoxal reductase [Saccharomyces cerevisiae], encoded by YPR127W
   enzyme: pyridoxal reductase [Arabidopsis thaliana], encoded by PLR1 (At5g53580)
   enzyme: pyridoxine 4-dehydrogenase [Escherichia coli], encoded by pdxI (b1406); located in cytosol
12. pyridoxal + ATP => pyridoxal 5'-phosphate + H+ + ADP (EC 2.7.1.35; PYRIDOXKIN-RXN)
   enzyme: pyridoxal kinase [Triticum aestivum], encoded by PdxK (Q69G22)
   enzyme: pyridoxal kinase [Saccharomyces cerevisiae], encoded by BUD16 (YEL029C)
   enzyme: pyridoxal kinase, gene not recorded (protein pyridoxal kinase subunit); activated by Zn2+
   enzyme: pyridoxal kinase [Escherichia coli], encoded by pdxY (b1636), pdxK (b2418); located in cytosol
   enzyme: pyridoxal kinase [Homo sapiens], encoded by PDXK (PRED79)
   enzyme: pyridoxal kinase [Arabidopsis thaliana], encoded by PK

Genes (21): epd, pdxB, PSAT1, serC, pdxA, dxs, CLA1, pdxJ, pdxK, PDXK, BUD16, PDX3, pdxH, PPOX3, PNPO, YPR127W, PLR1, pdxI, PdxK, pdxY, PK
